L-lysine biosynthesis via DAP pathway in Buchnera aphidicola subsp. Acyrthosiphon pisum (strain Tuc7)

Class: Amino-acid biosynthesis

Sub-pathway: (S)-tetrahydrodipicolinate from L-aspartate
Step 3 of 4: 4-hydroxy-tetrahydrodipicolinate synthase, gene dapA (BUAPTUC7_095), UniProt B8D702, EC 4.3.3.7
  L-aspartate 4-semialdehyde + pyruvate = (2S,4S)-4-hydroxy-2,3,4,5-tetrahydrodipicolinate + H2O + H(+) [RHEA:34171]
  Location: Cytoplasm
  Evidence for the pathway: by sequence model
Step 4 of 4: 4-hydroxy-tetrahydrodipicolinate reductase, gene dapB (BUAPTUC7_145), UniProt B8D751, EC 1.17.1.8
  (S)-2,3,4,5-tetrahydrodipicolinate + NAD(+) + H2O = (2S,4S)-4-hydroxy-2,3,4,5-tetrahydrodipicolinate + NADH + H(+) [RHEA:35323]
  (S)-2,3,4,5-tetrahydrodipicolinate + NADP(+) + H2O = (2S,4S)-4-hydroxy-2,3,4,5-tetrahydrodipicolinate + NADPH + H(+) [RHEA:35331]
  Location: Cytoplasm
  Evidence for the pathway: by sequence model

Sub-pathway: LL-2,6-diaminopimelate from (S)-tetrahydrodipicolinate (succinylase route)
Step 3 of 3: Succinyl-diaminopimelate desuccinylase, gene dapE (BUAPTUC7_094), UniProt B8D701, EC 3.5.1.18
  N-succinyl-(2S,6S)-2,6-diaminopimelate + H2O = (2S,6S)-2,6-diaminopimelate + succinate [RHEA:22608]
  Cofactors: Zn(2+), Co(2+)
  Evidence for the pathway: by sequence model

Sub-pathway: DL-2,6-diaminopimelate from LL-2,6-diaminopimelate
Step 1 of 1: Diaminopimelate epimerase, gene dapF (BUAPTUC7_583), UniProt B8D8A8, EC 5.1.1.7
  (2S,6S)-2,6-diaminopimelate = meso-2,6-diaminopimelate [RHEA:15393]
  Location: Cytoplasm
  Evidence for the pathway: by sequence model
